Beige protein homolog 1 (BPH1, YCR032W, UniProt P25356)

Organism: Saccharomyces cerevisiae S288C
Location: Cytoplasm. Membrane; Peripheral membrane protein; Cytoplasmic side
General function: Involved in protein binding
Specific function: May be involved in protein sorting and cell wall formation

Metabolites:
Acetic acid; hydron

References:
PMID 1837415, PMID 1574125, PMID 1872032, PMID 1776366, PMID 15296494